Curated chemical-gene interactions, Comparative Toxicogenomics Database
Organism: Rattus norvegicus

Effects on cell and tissue processes:
- the compound promotes the reaction [Tobacco Smoke Pollution results in increased cell population proliferation], in Pulmonary Artery, Myocytes, Smooth Muscle, Cells, Cultured (PMID 20178811)

Compound: DX600 peptide (MeSH C556151)
